2-Aminoadipic Acid
Mus musculus, Comparative Toxicogenomics Database, MeSH D015074

Effects on cell and tissue processes:
- [Dextran Sulfate affects amino acid biosynthetic process] which results in decreased abundance of 2-Aminoadipic Acid, in Testis (PMID 35093514)
- [Doxorubicin affects amino acid metabolic process] which results in increased abundance of 2-Aminoadipic Acid, in Heart (PMID 36100043)
- [furan affects xenobiotic metabolic process] which results in decreased abundance of 2-Aminoadipic Acid, in Liver (PMID 32251705)
